perfluorooctanoic acid
Oryzias latipes, Comparative Toxicogenomics Database, MeSH C023036

Perfluorooctanoic acid results in increased expression of mRNA:
- OL-VIT1, THRB (PMID 31066087)

Effects on cell and tissue processes:
- [perfluorooctanoic acid affects the susceptibility to Testosterone] which results in increased positive regulation of intracellular estrogen receptor signaling pathway, in Tissues (PMID 28728110)
- perfluorooctanoic acid affects swim bladder inflation, in Air Sacs (PMID 31066087)
